prostaglandin D3
Homo sapiens, Comparative Toxicogenomics Database, MeSH C027005

Interactions in context:
- prostaglandin D3 promotes the reaction [IL1B protein results in increased expression of PTGS2 protein] (PMID 12573452)
